L-isoleucine biosynthesis in Methylobacterium nodulans (strain LMG 21967 / CNCM I-2342 / ORS 2060)

Class: Amino-acid biosynthesis

Sub-pathway: L-isoleucine from 2-oxobutanoate
Step 2 of 4: Ketol-acid reductoisomerase (NADP(+)), gene ilvC (Mnod_2857), UniProt B8IGT3, EC 1.1.1.86
  (2R)-2,3-dihydroxy-3-methylbutanoate + NADP(+) = (2S)-2-acetolactate + NADPH + H(+) [RHEA:22068]
  (2R,3R)-2,3-dihydroxy-3-methylpentanoate + NADP(+) = (S)-2-ethyl-2-hydroxy-3-oxobutanoate + NADPH + H(+) [RHEA:13493]
  Cofactors: Mg(2+)
  Evidence for the pathway: by sequence model
